A lipid-related gene of Arabidopsis thaliana (LIPID MAPS Proteome Database).

Disruption Phenotype: Multicellular trichomes with nuclei showing reduced levels of endoreduplication. {ECO:0000269 PubMed:10952891, ECO:0000269 PubMed:11882294, ECO:0000269 PubMed:17098811, ECO:0000269 PubMed:17764505, ECO:0000269 PubMed:19717615, ECO:0000269 PubMed:20194967, ECO:0000269 PubMed:21558384}.
Function: Probable cyclin-dependent protein kinase (CDK) inhibitor that functions as a repressor of mitosis in the endoreduplication cell cycle. Required for normal trichome endoreplicating cell cycles. {ECO:0000269 PubMed:10952891, ECO:0000269 PubMed:11882294, ECO:0000269 PubMed:17098811, ECO:0000269 PubMed:17764505, ECO:0000269 PubMed:19717615, ECO:0000269 PubMed:20194967}.
Induction: Down-regulated by gibberellin. {ECO:0000269 PubMed:19576768}.
Subcellular Location: Nucleus {ECO:0000269 PubMed:17098811}.
Subunit: Interacts with CDKA-1, CYCD2-1, CYCD3-2 and CYCD4-1. {ECO:0000269 PubMed:17098811}.
Tissue Specificity: Expressed in the shoot apical meristem, leaf primordia and the elongation zone of the root. {ECO:0000269 PubMed:17098811}.
GO function: cyclin-dependent protein serine/threonine kinase inhibitor activity (NAS)
GO process: DNA endoreduplication (IMP); negative regulation of cyclin-dependent protein serine/threonine kinase activity (NAS); negative regulation of mitosis (IMP); trichome differentiation (IMP)
GO component: nucleus (IDA)

Name of this entry: SIM, cyclin-dependent protein kinase inhibitor (Arabidopsis thaliana).